Butanols
Homo sapiens, Comparative Toxicogenomics Database, MeSH D000440

Interactions in context:
- Butanols promotes the reaction [Glycine Agents binds to and results in decreased activity of GLRA1 protein] (PMID 11049924)
- METAP2 protein binds to Butanols (PMID 14534293)
